Pathway: methylglyoxal degradation
Organism: Escherichia coli O1:K1 / APEC

Class: Secondary metabolite metabolism

Sub-pathway: (R)-lactate from methylglyoxal
Step 2 of 2: Hydroxyacylglutathione hydrolase, gene gloB (Ecok1_01990), UniProt A1A7Q3, EC 3.1.2.6
  an S-(2-hydroxyacyl)glutathione + H2O = a 2-hydroxy carboxylate + glutathione + H(+) [RHEA:21864]
  Cofactors: Zn(2+)
  Evidence for the pathway: by sequence model
